ZNF296: pathway-derived functional interactions
Reactome functional interaction network. Organism: Homo sapiens.

ZNF296 is acted on by [expression control] SPI1.